SNRPA1: innate immunity interactions
Curated in InnateDB. Organism: Homo sapiens.

SUZ12 interacts with SNRPA1 (physical association). anti bait coimmunoprecipitation, epithelial cell, prostate gland, PMID 24457600; affinity chromatography technology, PMID 24457600